A KEGG ortholog group

The ortholog described above: calpain-9
KEGG ortholog K08578
Symbol: CAPN9
EC: 3.4.22.-

Genes in model organisms:
* Homo sapiens (human): CAPN9
* Mus musculus (house mouse): Capn9
* Rattus norvegicus (rat): Capn9
